One subsystem of Ankrah2021 - Genome scale metabolic model of Drosophila gut microbe Acetobacter pomorum (BioModels MODEL2002040003), a genome-scale metabolic model of Acetobacter pomorum: 9 reactions and 4 genes.

- Reduced FMN + Isethionic acid + O2 → FMN + Glycolaldehyde + H2O + H+ + Sulfite in the cytoplasm. FMNH2-dependent monooxygenase (EC 1.14.14.5), encoded by ApDm4_2091.
- 5 H+ + 3 NADPH + Sulfite → 3 H2O + Hydrogen sulfide + 3 NADP+ in the cytoplasm. Sulfite reductase (NADPH2) (EC 1.8.2.2, 1.8.1.2), encoded by ApDm4_0653.
- Reduced FMN + methanesulfonate + O2 → Formaldehyde + FMN + H2O + H+ + Sulfite in the cytoplasm. FMNH2-dependent monooxygenase (methanesulfonate) (EC 1.14.14.5), encoded by ApDm4_2091.
- ethanesulfonate + Reduced FMN + O2 → Acetaldehyde + FMN + H2O + H+ + Sulfite in the cytoplasm. FMNH2-dependent monooxygenase (ethanesulfonate) (EC 1.14.14.5), encoded by ApDm4_2091.
- butanesulfonate + Reduced FMN + O2 → Butanal + FMN + H2O + H+ + Sulfite in the cytoplasm. FMNH2-dependent monooxygenase (butanesulfonate) (EC 1.14.14.5), encoded by ApDm4_2091.
- Reduced FMN + Hexanesulfonate + O2 → FMN + H2O + H+ + Hexanal + Sulfite in the cytoplasm. FMNH2 dependent monooxygenase  pentanesulfonate (EC 1.14.14.5), encoded by ApDm4_2091.
- Reduced FMN + O2 + sulfoacetate → FMN + Glyoxylate + H2O + H+ + Sulfite in the cytoplasm. FMNH2-dependent monooxygenase (sulfoacetate) (EC 1.14.14.5), encoded by ApDm4_2091.
- 3'-Phosphoadenylyl sulfate + Reduced thioredoxin → 2 H+ + Adenosine 3,5-bisphosphate + Sulfite + Oxidized thioredoxin in the cytoplasm. Phosphoadenylyl-sulfate reductase (thioredoxin) (EC 1.8.4.8), encoded by ApDm4_0658.
- H2O + Adenosine 3,5-bisphosphate → AMP + Phosphate in the cytoplasm. 3',5'-bisphosphate nucleotidase (EC 3.1.3.7), encoded by ApDm4_2596.

Subsystem: Sulfur metabolism